2 reactions in ModelSEED biochemistry, ordered through shared intermediates.

1. Farnesyldiphosphate => PPi + cis-Muurola-3,5-diene
  (2E,6E)-farnesyl-diphosphate diphosphate-lyase (cis-muuroladiene-forming), rxn16468; EC 4.2.3.67
2. Farnesyldiphosphate => PPi + cis-Muurola-4(14),5-diene
  (2E,6E)-farnesyl-diphosphate diphosphate-lyase (cis-muuroladiene-forming), rxn16469; EC 4.2.3.67

Name of this MetaCyc pathway: cis-calamenene related sesquiterpenoids biosynthesis
Classes: Sesquiterpenoid Biosynthesis; Terpenoid Biosynthesis; Secondary Metabolite Biosynthesis